Automatic matches of the figure's words to Homo sapiens gene names (unchecked): RPE65, SAG, GUCY2D, RD3, RP1, PCDH15, RP1L1, USH1G, MAK, USH2A, RPGRIP1, NPHP1, CC2D2A, KCNV2, TUB, TLR3, RDH12, CRB1, NDP, FZD4, OTX2, CRX, NR2E3

Caption: An illustration showing roles or functions of analyzed retinal disease-related genes. Localization and functions of analyzed retinal disease-related genes are illustrated based on previously reported papers. Gene names written in black and red here indicate that expression of those genes was detected in CRX-transduced PBMCs and in modified culture conditions, respectively (,). Expression of genes written in white was not detected in any culture conditions. Localization is categorized into disc, cilium, inner segment (IS) and nucleus. Phototransduction: in opsins (rhodopsin, blue opsin, red/green opsins), 11-cis retinal is isomerized to all-trans-retinal by absorption of photons. All-trans-retinol is converted from all-trans-retinal by RDH12 and carried by RBP3/4. Activated opsins in turn activate G protein transducin α subunit (GNAT1/2), and GNAT1/2 activates PDE6A/H. PDE6A/H hydrolyses cGMP to GMP. cGMP is synthesized by guanylyl cyclase (GUCY2D), which reaction is regulated by guanylyl cyclase activating protein (GUCA1A/B) and RD3. CNG channels are composed of CNGA (CNGA1/3) and CNGB (CNGB1/3) subunits. CNG channels are kept open by cGMP for influx of potassium and calcium ion (; ). RBP3 (equal to IRBP) and RBP4 bind and protect 11-cis or all-trans retinoids, and transport these retinoids between the retinal pigment epithelium and photoreceptors (). RPE65 is expressed in mammalian cone cells as well as retinal pigment epithelium and synthesize 11-cis-retinol from all-trans-retinyl ester (). RGR (retinal G protein coupled 2eceptor) binds all-trans-retinal and converts it to 11-cis retinal (). RDH12 (retinol dehydrogenase 12) was reported to play roles for retinoid cycle (). Cilium constructing proteins: RP1, RP1L1, MAK, RPGRIP1, NPHP1, CC2D2A and C2ORF71 are relating to ciliogenesis and/or function of the photoreceptor cilium. Those were reported about their expressions around transition zone (). Ectodomains of USH2A (Aliases are Usherin or USH2) and GPR98 (equal to ADGRV1, USH2B, USH2C, VLGR1) connect USH1G (equal to SANS) ant these complexes construct USH protein network and are related to vesicle delivery along microtubules. PCDH15 (equal to USH1F or CDHR15) is essential for maintenance photoreceptors (; ). Others: KCNV2 is voltage-gated potassium channel subunit (). CRB1 (Crumbs homolog 1) constructs zonula adherens and maintains photoreceptor morphogenesis (). The autosomal recessive mutation tubby (tub), which show retinal degeneration, occurred spontaneously in C57BL/6J (B6) mice (). TLR3 (toll-like receptor 3) protect photoreceptors from oxidative stress (). Norrin, FZD4 and TSPAN12 have been suggested to participate in Norrin signal pathway and their protective roles from cell death by light damage (). OTX2 and CRX are expressed in photoreceptor precursors (; ). NR2E3 promotes differentiation to rod photoreceptors () and COUPTFs regulate S- or M-opsin expression ().
Paper: In vitro transdifferentiation of human peripheral blood mononuclear cells to photoreceptor-like cells. Yukari Komuta, et al. Biol Open. 2016 Jun 15;5(6):709-719. PMC4920181, Fig. 5
Pathway figure: An illustration showing roles or functions of analyzed retinal disease-related genes
